Folic Acid (part 40 of 43)
Mus musculus, Comparative Toxicogenomics Database, MeSH D005492

- [1,2-Dimethylhydrazine co-treated with Folic Acid] results in decreased expression of TST mRNA (PMID 22206623)
- Folic Acid inhibits the reaction [1,2-Dimethylhydrazine results in decreased expression of TTBK2 mRNA] (PMID 22206623)
- [Methionine deficiency co-treated with Choline deficiency co-treated with Folic Acid deficiency] results in increased expression of TTC12 mRNA (PMID 20938992)
- [1,2-Dimethylhydrazine co-treated with Folic Acid] results in increased expression of TTC13 mRNA (PMID 22206623)
- [Methionine deficiency co-treated with Choline deficiency co-treated with Folic Acid deficiency] results in increased methylation of TTC21A gene (PMID 20938992)
- [Methionine deficiency co-treated with Choline deficiency co-treated with Folic Acid deficiency] results in decreased methylation of TTC21B gene (PMID 20938992)
- [Methionine deficiency co-treated with Choline deficiency co-treated with Folic Acid deficiency] results in increased methylation of TTC22 gene (PMID 20938992)
- [1,2-Dimethylhydrazine co-treated with Folic Acid] results in decreased expression of TTC3 mRNA (PMID 22206623)
- [1,2-Dimethylhydrazine co-treated with Folic Acid] results in decreased expression of TTC32 mRNA (PMID 22206623)
- [1,2-Dimethylhydrazine co-treated with Folic Acid] results in decreased expression of TTC33 mRNA (PMID 22206623)
- [Methionine deficiency co-treated with Choline deficiency co-treated with Folic Acid deficiency] results in decreased methylation of TTC34 gene (PMID 20938992)
- icariin inhibits the reaction [Folic Acid results in decreased expression of TTC36 protein] (PMID 38272249)
- [1,2-Dimethylhydrazine co-treated with Folic Acid] results in decreased expression of TTC5 mRNA (PMID 22206623)
- [1,2-Dimethylhydrazine co-treated with Folic Acid] results in increased expression of TTC7 mRNA (PMID 22206623)
- [1,2-Dimethylhydrazine co-treated with Folic Acid] results in decreased expression of TTC9C mRNA (PMID 22206623)
- [1,2-Dimethylhydrazine co-treated with Folic Acid] results in decreased expression of TTF2 mRNA (PMID 22206623)
- [Methionine deficiency co-treated with Choline deficiency co-treated with Folic Acid deficiency] results in increased expression of TTF2 mRNA (PMID 20938992)
- [1,2-Dimethylhydrazine co-treated with Folic Acid] results in increased expression of TTI1 mRNA (PMID 22206623)
- [Methionine deficiency co-treated with Choline deficiency co-treated with Folic Acid deficiency] results in decreased methylation of TTK gene (PMID 20938992)
- [1,2-Dimethylhydrazine co-treated with Folic Acid] results in decreased expression of TTLL12 mRNA (PMID 22206623)
- [Methionine deficiency co-treated with Choline deficiency co-treated with Folic Acid deficiency] results in increased expression of TTLL3 mRNA (PMID 20938992)
- [1,2-Dimethylhydrazine co-treated with Folic Acid] results in decreased expression of TTYH3 mRNA (PMID 22206623)
- [Methionine deficiency co-treated with Choline deficiency co-treated with Folic Acid deficiency] results in increased expression of TUBA1A mRNA (PMID 20938992)
- [Methionine deficiency co-treated with Choline deficiency co-treated with Folic Acid deficiency] results in increased expression of TUBA3A mRNA (PMID 20938992)
- Folic Acid inhibits the reaction [1,2-Dimethylhydrazine results in increased expression of TUBA4A mRNA] (PMID 22206623)
- [Methionine deficiency co-treated with Choline deficiency co-treated with Folic Acid deficiency] results in decreased methylation of TUBA4A gene (PMID 20938992)
- [Methionine deficiency co-treated with Choline deficiency co-treated with Folic Acid deficiency] results in increased expression of TUBA8 mRNA (PMID 20938992)
- [Methionine deficiency co-treated with Choline deficiency co-treated with Folic Acid deficiency] results in increased expression of TUBB2A mRNA (PMID 20938992)
- Folic Acid inhibits the reaction [1,2-Dimethylhydrazine results in decreased expression of TUBB2B mRNA] (PMID 22206623)
- Folic Acid inhibits the reaction [1,2-Dimethylhydrazine results in increased expression of TUBB4A mRNA] (PMID 22206623)
- Folic Acid inhibits the reaction [1,2-Dimethylhydrazine results in increased expression of TUBB5 mRNA] (PMID 22206623)
- [Methionine deficiency co-treated with Choline deficiency co-treated with Folic Acid deficiency] results in increased expression of TUBB6 mRNA (PMID 20938992)
- [1,2-Dimethylhydrazine co-treated with Folic Acid] results in decreased expression of TUBD1 mRNA (PMID 22206623)
- Folic Acid inhibits the reaction [1,2-Dimethylhydrazine results in increased expression of TUBG1 mRNA] (PMID 22206623)
- [Methionine deficiency co-treated with Choline deficiency co-treated with Folic Acid deficiency] results in increased expression of TUBG2 mRNA (PMID 20938992)
- [Methionine deficiency co-treated with Choline deficiency co-treated with Folic Acid deficiency] results in decreased methylation of TUBGCP3 gene (PMID 20938992)
- [Methionine deficiency co-treated with Choline deficiency co-treated with Folic Acid deficiency] results in increased methylation of TUBGCP5 gene (PMID 20938992)
- [1,2-Dimethylhydrazine co-treated with Folic Acid] results in decreased expression of TUFT1 mRNA (PMID 22206623)
- [Methionine deficiency co-treated with Choline deficiency co-treated with Folic Acid deficiency] results in decreased methylation of TULP1 gene (PMID 20938992)
- Folic Acid inhibits the reaction [1,2-Dimethylhydrazine results in decreased expression of TULP4 mRNA] (PMID 22206623)
- [1,2-Dimethylhydrazine co-treated with Folic Acid] results in decreased expression of TUSC1 mRNA (PMID 22206623)
- [1,2-Dimethylhydrazine co-treated with Folic Acid] results in decreased expression of TUSC2 mRNA (PMID 22206623)
- [1,2-Dimethylhydrazine co-treated with Folic Acid] results in decreased expression of TUSC3 mRNA (PMID 22206623)
- [Methionine deficiency co-treated with Choline deficiency co-treated with Folic Acid deficiency] results in decreased methylation of TUSC3 gene (PMID 20938992)
- [Methionine deficiency co-treated with Choline deficiency co-treated with Folic Acid deficiency] results in decreased methylation of TUT4 gene (PMID 20938992)
- [1,2-Dimethylhydrazine co-treated with Folic Acid] results in increased expression of TUT7 mRNA (PMID 22206623)
- [1,2-Dimethylhydrazine co-treated with Folic Acid] results in increased expression of TWF1 mRNA (PMID 22206623)
- [Methionine deficiency co-treated with Choline deficiency co-treated with Folic Acid deficiency] results in decreased methylation of TWF1 gene (PMID 20938992)
- Folic Acid inhibits the reaction [1,2-Dimethylhydrazine results in increased expression of TWF2 mRNA] (PMID 22206623)
- [Methionine deficiency co-treated with Choline deficiency co-treated with Folic Acid deficiency] results in increased expression of TWF2 mRNA (PMID 20938992)
- [Methionine deficiency co-treated with Choline deficiency co-treated with Folic Acid deficiency] results in decreased methylation of TWIST1 gene (PMID 20938992)
- [Methionine deficiency co-treated with Choline deficiency co-treated with Folic Acid deficiency] results in increased methylation of TWIST2 gene (PMID 20938992)
- [1,2-Dimethylhydrazine co-treated with Folic Acid] results in decreased expression of TWSG1 mRNA (PMID 22206623)
- [1,2-Dimethylhydrazine co-treated with Folic Acid] results in decreased expression of TXLNA mRNA (PMID 22206623)
- [1,2-Dimethylhydrazine co-treated with Folic Acid] results in decreased expression of TXN1 mRNA (PMID 22206623)
- [1,2-Dimethylhydrazine co-treated with Folic Acid] results in decreased expression of TXNDC11 mRNA (PMID 22206623)
- [1,2-Dimethylhydrazine co-treated with Folic Acid] results in decreased expression of TXNDC12 mRNA (PMID 22206623)
- [1,2-Dimethylhydrazine co-treated with Folic Acid] results in decreased expression of TXNDC15 mRNA (PMID 22206623)
- Folic Acid inhibits the reaction [1,2-Dimethylhydrazine results in decreased expression of TXNDC16 mRNA] (PMID 22206623)
- [1,2-Dimethylhydrazine co-treated with Folic Acid] results in decreased expression of TXNDC17 mRNA (PMID 22206623)
- Folic Acid inhibits the reaction [1,2-Dimethylhydrazine results in increased expression of TXNDC5 mRNA] (PMID 22206623)
- [Methionine deficiency co-treated with Choline deficiency co-treated with Folic Acid deficiency] results in increased methylation of and results in decreased expression of TXNDC9 (PMID 20938992)
- [Methionine deficiency co-treated with Choline deficiency co-treated with Folic Acid deficiency] results in increased methylation of TXNDC9 gene (PMID 20938992)
- [Methionine deficiency co-treated with Choline deficiency co-treated with Folic Acid deficiency] results in decreased methylation of TXNL1 gene (PMID 20938992)
- Folic Acid inhibits the reaction [1,2-Dimethylhydrazine results in increased expression of TXNL4A mRNA] (PMID 22206623)
- [1,2-Dimethylhydrazine co-treated with Folic Acid] results in decreased expression of TXNRD1 mRNA (PMID 22206623)
- [Methionine deficiency co-treated with Choline deficiency co-treated with Folic Acid deficiency] results in decreased methylation of TXNRD3 gene (PMID 20938992)
- [1,2-Dimethylhydrazine co-treated with Folic Acid] results in decreased expression of TYMP mRNA (PMID 22206623)
- [Methionine deficiency co-treated with Choline deficiency co-treated with Folic Acid deficiency] results in increased expression of TYROBP mRNA (PMID 20938992)
- [1,2-Dimethylhydrazine co-treated with Folic Acid] results in decreased expression of TYSND1 mRNA (PMID 22206623)
- [1,2-Dimethylhydrazine co-treated with Folic Acid] results in decreased expression of U2AF1L4 mRNA (PMID 22206623)
- [Methionine deficiency co-treated with Choline deficiency co-treated with Folic Acid deficiency] results in increased methylation of U2AF2 gene (PMID 20938992)
- [1,2-Dimethylhydrazine co-treated with Folic Acid] results in increased expression of UACA mRNA (PMID 22206623)
- [1,2-Dimethylhydrazine co-treated with Folic Acid] results in decreased expression of UAP1 mRNA (PMID 22206623)
- [1,2-Dimethylhydrazine co-treated with Folic Acid] results in decreased expression of UAP1L1 mRNA (PMID 22206623)
- [Methionine deficiency co-treated with Choline deficiency co-treated with Folic Acid deficiency] results in increased expression of UAP1L1 mRNA (PMID 20938992)
- [1,2-Dimethylhydrazine co-treated with Folic Acid] results in decreased expression of UBA2 mRNA (PMID 22206623)
- [Methionine deficiency co-treated with Choline deficiency co-treated with Folic Acid deficiency] results in increased methylation of UBA2 gene (PMID 20938992)
- Folic Acid inhibits the reaction [1,2-Dimethylhydrazine results in increased expression of UBA5 mRNA] (PMID 22206623)
- [1,2-Dimethylhydrazine co-treated with Folic Acid] results in decreased expression of UBALD1 mRNA (PMID 22206623)
- [1,2-Dimethylhydrazine co-treated with Folic Acid] results in increased expression of UBAP2L mRNA (PMID 22206623)
- [1,2-Dimethylhydrazine co-treated with Folic Acid] results in decreased expression of UBB mRNA (PMID 22206623)
- Folic Acid inhibits the reaction [1,2-Dimethylhydrazine results in increased expression of UBC mRNA] (PMID 22206623)
- [1,2-Dimethylhydrazine co-treated with Folic Acid] results in decreased expression of UBD mRNA (PMID 22206623)
- [Methionine deficiency co-treated with Choline deficiency co-treated with Folic Acid deficiency] results in increased expression of UBD mRNA (PMID 20938992)
- [1,2-Dimethylhydrazine co-treated with Folic Acid] results in decreased expression of UBE2A mRNA (PMID 22206623)
- [Methionine deficiency co-treated with Choline deficiency co-treated with Folic Acid deficiency] results in increased methylation of UBE2A gene (PMID 20938992)
- [Methionine deficiency co-treated with Choline deficiency co-treated with Folic Acid deficiency] results in decreased methylation of UBE2B gene (PMID 20938992)
- Folic Acid inhibits the reaction [1,2-Dimethylhydrazine results in increased expression of UBE2C mRNA] (PMID 22206623)
- [Methionine deficiency co-treated with Choline deficiency co-treated with Folic Acid deficiency] results in increased expression of UBE2C mRNA (PMID 20938992)
- [1,2-Dimethylhydrazine co-treated with Folic Acid] results in decreased expression of UBE2D2A mRNA (PMID 22206623)
- [1,2-Dimethylhydrazine co-treated with Folic Acid] results in decreased expression of UBE2D3 mRNA (PMID 22206623)
- [1,2-Dimethylhydrazine co-treated with Folic Acid] results in decreased expression of UBE2D-PS mRNA (PMID 22206623)
- [1,2-Dimethylhydrazine co-treated with Folic Acid] results in decreased expression of UBE2E1 mRNA (PMID 22206623)
- [1,2-Dimethylhydrazine co-treated with Folic Acid] results in decreased expression of UBE2E2 mRNA (PMID 22206623)
- [Methionine deficiency co-treated with Choline deficiency co-treated with Folic Acid deficiency] results in decreased methylation of UBE2E2 gene (PMID 20938992)
- [1,2-Dimethylhydrazine co-treated with Folic Acid] results in decreased expression of UBE2E3 mRNA (PMID 22206623)
- Folic Acid inhibits the reaction [1,2-Dimethylhydrazine results in increased expression of UBE2F mRNA] (PMID 22206623)
- [1,2-Dimethylhydrazine co-treated with Folic Acid] results in decreased expression of UBE2G1 mRNA (PMID 22206623)
- [Methionine deficiency co-treated with Choline deficiency co-treated with Folic Acid deficiency] results in decreased methylation of UBE2G1 gene (PMID 20938992)
- [Methionine deficiency co-treated with Choline deficiency co-treated with Folic Acid deficiency] results in decreased expression of UBE2H mRNA (PMID 20938992)
- [1,2-Dimethylhydrazine co-treated with Folic Acid] results in decreased expression of UBE2J1 mRNA (PMID 22206623)
- [1,2-Dimethylhydrazine co-treated with Folic Acid] results in increased expression of UBE2J2 mRNA (PMID 22206623)
- [1,2-Dimethylhydrazine co-treated with Folic Acid] results in decreased expression of UBE2K mRNA (PMID 22206623)
- Folic Acid inhibits the reaction [1,2-Dimethylhydrazine results in increased expression of UBE2M mRNA] (PMID 22206623)
- Folic Acid inhibits the reaction [1,2-Dimethylhydrazine results in increased expression of UBE2N mRNA] (PMID 22206623)
- [1,2-Dimethylhydrazine co-treated with Folic Acid] results in increased expression of UBE2O mRNA (PMID 22206623)
- [1,2-Dimethylhydrazine co-treated with Folic Acid] results in decreased expression of UBE2Q1 mRNA (PMID 22206623)
- [Methionine deficiency co-treated with Choline deficiency co-treated with Folic Acid deficiency] results in decreased methylation of UBE2Q1 gene (PMID 20938992)
- Folic Acid inhibits the reaction [1,2-Dimethylhydrazine results in increased expression of UBE2S mRNA] (PMID 22206623)
- [Methionine deficiency co-treated with Choline deficiency co-treated with Folic Acid deficiency] results in decreased methylation of UBE2S gene (PMID 20938992)
- [Methionine deficiency co-treated with Choline deficiency co-treated with Folic Acid deficiency] results in increased expression of UBE2T mRNA (PMID 20938992)
- [1,2-Dimethylhydrazine co-treated with Folic Acid] results in decreased expression of UBE3B mRNA (PMID 22206623)
- [1,2-Dimethylhydrazine co-treated with Folic Acid] results in increased expression of UBE4B mRNA (PMID 22206623)
- [Methionine deficiency co-treated with Choline deficiency co-treated with Folic Acid deficiency] results in decreased methylation of UBE4B gene (PMID 20938992)
- [1,2-Dimethylhydrazine co-treated with Folic Acid] results in decreased expression of UBFD1 mRNA (PMID 22206623)
- [Methionine deficiency co-treated with Choline deficiency co-treated with Folic Acid deficiency] results in decreased methylation of UBFD1 gene (PMID 20938992)
- [1,2-Dimethylhydrazine co-treated with Folic Acid] results in decreased expression of UBIAD1 mRNA (PMID 22206623)
- [1,2-Dimethylhydrazine co-treated with Folic Acid] results in decreased expression of UBL3 mRNA (PMID 22206623)
- [1,2-Dimethylhydrazine co-treated with Folic Acid] results in decreased expression of UBL4A mRNA (PMID 22206623)
- Folic Acid inhibits the reaction [1,2-Dimethylhydrazine results in decreased expression of UBL5 mRNA] (PMID 22206623)
- [1,2-Dimethylhydrazine co-treated with Folic Acid] results in decreased expression of UBLCP1 mRNA (PMID 22206623)
- [1,2-Dimethylhydrazine co-treated with Folic Acid] results in decreased expression of UBN2 mRNA (PMID 22206623)
- [1,2-Dimethylhydrazine co-treated with Folic Acid] results in decreased expression of UBOX5 mRNA (PMID 22206623)
- [Methionine deficiency co-treated with Choline deficiency co-treated with Folic Acid deficiency] results in decreased methylation of UBOX5 gene (PMID 20938992)
- [1,2-Dimethylhydrazine co-treated with Folic Acid] results in decreased expression of UBQLN2 mRNA (PMID 22206623)
- [Methionine deficiency co-treated with Choline deficiency co-treated with Folic Acid deficiency] results in decreased methylation of UBR1 gene (PMID 20938992)
- [Methionine deficiency co-treated with Choline deficiency co-treated with Folic Acid deficiency] results in decreased methylation of UBR2 gene (PMID 20938992)
- [1,2-Dimethylhydrazine co-treated with Folic Acid] results in decreased expression of UBR3 mRNA (PMID 22206623)
- [1,2-Dimethylhydrazine co-treated with Folic Acid] results in increased expression of UBR5 mRNA (PMID 22206623)
- [1,2-Dimethylhydrazine co-treated with Folic Acid] results in increased expression of UBR7 mRNA (PMID 22206623)
- Folic Acid inhibits the reaction [1,2-Dimethylhydrazine results in increased expression of UBTF mRNA] (PMID 22206623)
- [1,2-Dimethylhydrazine co-treated with Folic Acid] results in decreased expression of UBXN1 mRNA (PMID 22206623)
- Folic Acid inhibits the reaction [1,2-Dimethylhydrazine results in decreased expression of UBXN2B mRNA] (PMID 22206623)
- [Methionine deficiency co-treated with Choline deficiency co-treated with Folic Acid deficiency] results in increased expression of UCHL1 mRNA (PMID 20938992)
- [1,2-Dimethylhydrazine co-treated with Folic Acid] results in decreased expression of UCHL5 mRNA (PMID 22206623)
- [1,2-Dimethylhydrazine co-treated with Folic Acid] results in increased expression of UCK1 mRNA (PMID 22206623)
- Folic Acid inhibits the reaction [1,2-Dimethylhydrazine results in increased expression of UCK2 mRNA] (PMID 22206623)
- [Methionine deficiency co-treated with Choline deficiency co-treated with Folic Acid deficiency] results in increased expression of UCP2 mRNA (PMID 20938992)
- [1,2-Dimethylhydrazine co-treated with Folic Acid] results in decreased expression of UFL1 mRNA (PMID 22206623)
- [1,2-Dimethylhydrazine co-treated with Folic Acid] results in decreased expression of UFM1 mRNA (PMID 22206623)
- [1,2-Dimethylhydrazine co-treated with Folic Acid] results in decreased expression of UFSP1 mRNA (PMID 22206623)
- [1,2-Dimethylhydrazine co-treated with Folic Acid] results in decreased expression of UFSP2 mRNA (PMID 22206623)
- [1,2-Dimethylhydrazine co-treated with Folic Acid] results in decreased expression of UGDH mRNA (PMID 22206623)
- [Methionine deficiency co-treated with Choline deficiency co-treated with Folic Acid deficiency] results in increased methylation of UGGT2 gene (PMID 20938992)
- [1,2-Dimethylhydrazine co-treated with Folic Acid] results in decreased expression of UGP2 mRNA (PMID 22206623)
- [Methionine deficiency co-treated with Choline deficiency co-treated with Folic Acid deficiency] results in decreased expression of UGT1A6B mRNA (PMID 20938992)
- [Methionine deficiency co-treated with Choline deficiency co-treated with Folic Acid deficiency] results in increased expression of UHRF1 mRNA (PMID 20938992)
- [Methionine deficiency co-treated with Choline deficiency co-treated with Folic Acid deficiency] results in increased methylation of UHRF1 gene (PMID 20938992)
- [1,2-Dimethylhydrazine co-treated with Folic Acid] results in decreased expression of UHRF2 mRNA (PMID 22206623)
- [1,2-Dimethylhydrazine co-treated with Folic Acid] results in increased expression of ULK1 mRNA (PMID 22206623)
- [Methionine co-treated with Choline co-treated with Folic Acid co-treated with Betaine co-treated with Vitamin B 12 co-treated with Zinc] results in decreased expression of ULK1 mRNA (PMID 33549593)
- [1,2-Dimethylhydrazine co-treated with Folic Acid] results in decreased expression of UMPS mRNA (PMID 22206623)
- [Methionine deficiency co-treated with Choline deficiency co-treated with Folic Acid deficiency] results in increased expression of UNC13A mRNA (PMID 20938992)
- [Methionine deficiency co-treated with Choline deficiency co-treated with Folic Acid deficiency] results in increased expression of UNC13B mRNA (PMID 20938992)
- [1,2-Dimethylhydrazine co-treated with Folic Acid] results in decreased expression of UNC50 mRNA (PMID 22206623)
- [Methionine deficiency co-treated with Choline deficiency co-treated with Folic Acid deficiency] results in increased expression of UNC5B mRNA (PMID 20938992)
- [Methionine deficiency co-treated with Choline deficiency co-treated with Folic Acid deficiency] results in decreased methylation of UNCX gene (PMID 20938992)
- Folic Acid inhibits the reaction [1,2-Dimethylhydrazine results in decreased expression of UNG mRNA] (PMID 22206623)
- [Methionine deficiency co-treated with Choline deficiency co-treated with Folic Acid deficiency] results in increased expression of UNG mRNA (PMID 22872676)
- [1,2-Dimethylhydrazine co-treated with Folic Acid] results in decreased expression of UPF1 mRNA (PMID 22206623)
- [Methionine deficiency co-treated with Choline deficiency co-treated with Folic Acid deficiency] results in decreased methylation of UPF1 gene (PMID 20938992)
- Folic Acid inhibits the reaction [1,2-Dimethylhydrazine results in decreased expression of UPK1A mRNA] (PMID 22206623)
- [1,2-Dimethylhydrazine co-treated with Folic Acid] results in decreased expression of UQCC1 mRNA (PMID 22206623)
- [1,2-Dimethylhydrazine co-treated with Folic Acid] results in decreased expression of UQCC2 mRNA (PMID 22206623)
- [1,2-Dimethylhydrazine co-treated with Folic Acid] results in decreased expression of UQCC3 mRNA (PMID 22206623)
- [1,2-Dimethylhydrazine co-treated with Folic Acid] results in decreased expression of UQCR10 mRNA (PMID 22206623)
- [1,2-Dimethylhydrazine co-treated with Folic Acid] results in decreased expression of UQCR11 mRNA (PMID 22206623)
- [1,2-Dimethylhydrazine co-treated with Folic Acid] results in decreased expression of UQCRB mRNA (PMID 22206623)
- [1,2-Dimethylhydrazine co-treated with Folic Acid] results in decreased expression of UQCRC1 mRNA (PMID 22206623)
- [1,2-Dimethylhydrazine co-treated with Folic Acid] results in decreased expression of UQCRC2 mRNA (PMID 22206623)
- [1,2-Dimethylhydrazine co-treated with Folic Acid] results in decreased expression of UQCRFS1 mRNA (PMID 22206623)
- [Methionine deficiency co-treated with Choline deficiency co-treated with Folic Acid deficiency] results in decreased methylation of UQCRFS1 gene (PMID 20938992)
- [1,2-Dimethylhydrazine co-treated with Folic Acid] results in decreased expression of UQCRH mRNA (PMID 22206623)
- [1,2-Dimethylhydrazine co-treated with Folic Acid] results in decreased expression of UQCRQ mRNA (PMID 22206623)
- [1,2-Dimethylhydrazine co-treated with Folic Acid] results in decreased expression of URAH mRNA (PMID 22206623)
- [1,2-Dimethylhydrazine co-treated with Folic Acid] results in decreased expression of URGCP mRNA (PMID 22206623)
- [1,2-Dimethylhydrazine co-treated with Folic Acid] results in decreased expression of UROD mRNA (PMID 22206623)
- [Methionine deficiency co-treated with Choline deficiency co-treated with Folic Acid deficiency] results in decreased methylation of USF2 gene (PMID 20938992)
- Folic Acid inhibits the reaction [1,2-Dimethylhydrazine results in increased expression of USO1 mRNA] (PMID 22206623)
- [1,2-Dimethylhydrazine co-treated with Folic Acid] results in decreased expression of USP1 mRNA (PMID 22206623)
- [1,2-Dimethylhydrazine co-treated with Folic Acid] results in decreased expression of USP10 mRNA (PMID 22206623)
- [Methionine deficiency co-treated with Choline deficiency co-treated with Folic Acid deficiency] results in increased methylation of USP10 gene (PMID 20938992)
- [1,2-Dimethylhydrazine co-treated with Folic Acid] results in increased expression of USP11 mRNA (PMID 22206623)
- [1,2-Dimethylhydrazine co-treated with Folic Acid] results in increased expression of USP12 mRNA (PMID 22206623)
- [1,2-Dimethylhydrazine co-treated with Folic Acid] results in decreased expression of USP14 mRNA (PMID 22206623)
- [1,2-Dimethylhydrazine co-treated with Folic Acid] results in decreased expression of USP15 mRNA (PMID 22206623)
- [Methionine deficiency co-treated with Choline deficiency co-treated with Folic Acid deficiency] results in decreased expression of USP15 mRNA (PMID 20938992)
- Folic Acid inhibits the reaction [1,2-Dimethylhydrazine results in decreased expression of USP2 mRNA] (PMID 22206623)
- [Methionine co-treated with Choline co-treated with Folic Acid co-treated with Betaine co-treated with Vitamin B 12 co-treated with Zinc] results in increased expression of USP2 mRNA (PMID 33549593)
- [Methionine deficiency co-treated with Choline deficiency co-treated with Folic Acid deficiency] results in decreased expression of USP2 mRNA (PMID 20938992)
- [1,2-Dimethylhydrazine co-treated with Folic Acid] results in decreased expression of USP20 mRNA (PMID 22206623)
- [1,2-Dimethylhydrazine co-treated with Folic Acid] results in increased expression of USP21 mRNA (PMID 22206623)
- [Methionine deficiency co-treated with Choline deficiency co-treated with Folic Acid deficiency] results in increased methylation of USP21 gene (PMID 20938992)
- [1,2-Dimethylhydrazine co-treated with Folic Acid] results in decreased expression of USP25 mRNA (PMID 22206623)
- [Methionine deficiency co-treated with Choline deficiency co-treated with Folic Acid deficiency] results in increased methylation of USP3 gene (PMID 20938992)
- Folic Acid inhibits the reaction [1,2-Dimethylhydrazine results in decreased expression of USP32 mRNA] (PMID 22206623)
- [1,2-Dimethylhydrazine co-treated with Folic Acid] results in decreased expression of USP33 mRNA (PMID 22206623)
- [Methionine deficiency co-treated with Choline deficiency co-treated with Folic Acid deficiency] results in decreased methylation of USP38 gene (PMID 20938992)
- [1,2-Dimethylhydrazine co-treated with Folic Acid] results in decreased expression of USP4 mRNA (PMID 22206623)
- [Methionine deficiency co-treated with Choline deficiency co-treated with Folic Acid deficiency] results in decreased methylation of USP43 gene (PMID 20938992)
- Folic Acid inhibits the reaction [1,2-Dimethylhydrazine results in decreased expression of USP45 mRNA] (PMID 22206623)
- [Methionine deficiency co-treated with Choline deficiency co-treated with Folic Acid deficiency] results in decreased expression of USP45 mRNA (PMID 20938992)
- [1,2-Dimethylhydrazine co-treated with Folic Acid] results in increased expression of USP5 mRNA (PMID 22206623)
- [Methionine deficiency co-treated with Choline deficiency co-treated with Folic Acid deficiency] results in decreased methylation of USP53 gene (PMID 20938992)
- [1,2-Dimethylhydrazine co-treated with Folic Acid] results in decreased expression of USP7 mRNA (PMID 22206623)
- [Methionine deficiency co-treated with Choline deficiency co-treated with Folic Acid deficiency] results in decreased methylation of USP8 gene (PMID 20938992)
- [1,2-Dimethylhydrazine co-treated with Folic Acid] results in decreased expression of USPL1 mRNA (PMID 22206623)
- [Methionine deficiency co-treated with Choline deficiency co-treated with Folic Acid deficiency] results in decreased methylation of USPL1 gene (PMID 20938992)
- [Methionine deficiency co-treated with Choline deficiency co-treated with Folic Acid deficiency] results in increased methylation of UTF1 gene (PMID 20938992)
- [1,2-Dimethylhydrazine co-treated with Folic Acid] results in decreased expression of UTP11 mRNA (PMID 22206623)
- [Methionine deficiency co-treated with Choline deficiency co-treated with Folic Acid deficiency] results in decreased methylation of UTP15 gene (PMID 20938992)
- [1,2-Dimethylhydrazine co-treated with Folic Acid] results in increased expression of UTP4 mRNA (PMID 22206623)
- [1,2-Dimethylhydrazine co-treated with Folic Acid] results in increased expression of UTP6 mRNA (PMID 22206623)
- [Methionine deficiency co-treated with Choline deficiency co-treated with Folic Acid deficiency] results in increased expression of UTS2B mRNA (PMID 20938992)
- [1,2-Dimethylhydrazine co-treated with Folic Acid] results in decreased expression of UVRAG mRNA (PMID 22206623)
- [1,2-Dimethylhydrazine co-treated with Folic Acid] results in increased expression of UXT mRNA (PMID 22206623)
- [Methionine deficiency co-treated with Choline deficiency co-treated with Folic Acid deficiency] results in decreased methylation of VAMP1 gene (PMID 20938992)
- [1,2-Dimethylhydrazine co-treated with Folic Acid] results in decreased expression of VAMP7 mRNA (PMID 22206623)
- Folic Acid inhibits the reaction [1,2-Dimethylhydrazine results in increased expression of VAMP8 mRNA] (PMID 22206623)
- Folic Acid inhibits the reaction [1,2-Dimethylhydrazine results in decreased expression of VAPB mRNA] (PMID 22206623)
- Folic Acid inhibits the reaction [1,2-Dimethylhydrazine results in increased expression of VARS1 mRNA] (PMID 22206623)
- [1,2-Dimethylhydrazine co-treated with Folic Acid] results in increased expression of VASH1 mRNA (PMID 22206623)
- Folic Acid inhibits the reaction [1,2-Dimethylhydrazine results in increased expression of VASP mRNA] (PMID 22206623)
- [Methionine deficiency co-treated with Choline deficiency co-treated with Folic Acid deficiency] results in decreased methylation of VASP gene (PMID 20938992)
